RHEA:85235: an N(4)-{alpha-Neu5Ac-(2->6)-beta-D-Gal-(1->4)-beta-D-GlcNAc-(1->2)-alpha-D-Man-(1->3)-[beta-D-GlcNAc-(1->4)]-[beta-D-Gal-(1->4)-beta-D-GlcNAc-(1->2)-alpha-D-Man-(1->6)]-beta-D-Man-(1->4)-beta-D-GlcNAc-(1->4)-beta-D-GlcNAc}-L-asparaginyl-[protein] + CMP-N-acetyl-beta-neuraminate = an N(4)-{alpha-Neu5Ac-(2->6)-beta-D-Gal-(1->4)-beta-D-GlcNAc-(1->2)-alpha-D-Man-(1->3)-[beta-D-GlcNAc-(1->4)]-[alpha-Neu5Ac-(2->3)-beta-D-Gal-(1->4)-beta-D-GlcNAc-(1->2)-alpha-D-Man-(1->6)]-beta-D-Man-(1->4)-beta-D-GlcNAc-(1->4)-beta-D-GlcNAc}-L-asparaginyl-[protein] + CMP + H(+)

Left side:
- an N(4)-{alpha-Neu5Ac-(2->6)-beta-D-Gal-(1->4)-beta-D-GlcNAc-(1->2)-alpha-D-Man-(1->3)-[beta-D-GlcNAc-(1->4)]-[beta-D-Gal-(1->4)-beta-D-GlcNAc-(1->2)-alpha-D-Man-(1->6)]-beta-D-Man-(1->4)-beta-D-GlcNAc-(1->4)-beta-D-GlcNAc}-L-asparaginyl-[protein]: GENERIC:20505; reactive part an N(4)-{alpha-Neu5Ac-(2->6)-beta-D-Gal-(1->4)-beta-D-GlcNAc-(1->2)-alpha-D-Man-(1->3)-[beta-D-GlcNAc-(1->4)]-[beta-D-Gal-(1->4)-beta-D-GlcNAc-(1->2)-alpha-D-Man-(1->6)]-beta-D-Man-(1->4)-beta-D-GlcNAc-(1->4)-beta-D-GlcNAc}-L-Asn residue (CHEBI:234196)
- CMP-N-acetyl-beta-neuraminate [CMP-N-acetyl-β-neuraminate(2−)]: CHEBI:57812; formula C20H29N4O16P, charge -2; SMILES CC(=O)N[C@H]1[C@H]([C@H](O)[C@H](O)CO)O[C@](OP(=O)([O-])OC[C@H]2O[C@@H](n3ccc(N)nc3=O)[C@H](O)[C@@H]2O)(C(=O)[O-])C[C@@H]1O
Right side:
- an N(4)-{alpha-Neu5Ac-(2->6)-beta-D-Gal-(1->4)-beta-D-GlcNAc-(1->2)-alpha-D-Man-(1->3)-[beta-D-GlcNAc-(1->4)]-[alpha-Neu5Ac-(2->3)-beta-D-Gal-(1->4)-beta-D-GlcNAc-(1->2)-alpha-D-Man-(1->6)]-beta-D-Man-(1->4)-beta-D-GlcNAc-(1->4)-beta-D-GlcNAc}-L-asparaginyl-[protein]: GENERIC:20526; reactive part an N(4)-{alpha-Neu5Ac-(2->6)-beta-D-Gal-(1->4)-beta-D-GlcNAc-(1->2)-alpha-D-Man-(1->3)-[beta-D-GlcNAc-(1->4)]-[alpha-Neu5Ac-(2->3)-beta-D-Gal-(1->4)-beta-D-GlcNAc-(1->2)-alpha-D-Man-(1->6)]-beta-D-Man-(1->4)-beta-D-GlcNAc-(1->4)-beta-D-GlcNAc}-L-Asn residue (CHEBI:234248)
- CMP [cytidine 5'-monophosphate(2−)]: CHEBI:60377; formula C9H12N3O8P, charge -2; SMILES Nc1ccn([C@@H]2O[C@H](COP(=O)([O-])[O-])[C@@H](O)[C@H]2O)c(=O)n1
- H(+) [hydron]: CHEBI:15378; formula H, charge 1; SMILES [H+]
Reaction SMILES (left to right): *N[C@@H](CC(=O)N[C@@H]1O[C@H](CO)[C@@H](O[C@@H]2O[C@H](CO)[C@@H](O[C@@H]3O[C@H](CO[C@H]4O[C@H](CO)[C@@H](O)[C@H](O)[C@@H]4O[C@@H]4O[C@H](CO)[C@@H](O[C@@H]5O[C@H](CO)[C@H](O)[C@H](O)[C@H]5O)[C@H](O)[C@H]4NC(C)=O)[C@@H](O[C@@H]4O[C@H](CO)[C@@H](O)[C@H](O)[C@H]4NC(C)=O)[C@H](O[C@H]4O[C@H](CO)[C@@H](O)[C@H](O)[C@@H]4O[C@@H]4O[C@H](CO)[C@@H](O[C@@H]5O[C@H](CO[C@]6(C(=O)[O-])C[C@H](O)[C@@H](NC(C)=O)[C@]([H])([C@H](O)[C@H](O)CO)O6)[C@H](O)[C@H](O)[C@H]5O)[C@H](O)[C@H]4NC(C)=O)[C@@H]3O)[C@H](O)[C@H]2NC(C)=O)[C@H](O)[C@H]1NC(C)=O)C(*)=O.[H][C@@]1([C@H](O)[C@H](O)CO)O[C@](OP(=O)([O-])OC[C@H]2O[C@@H](N3C=CC(N)=NC3=O)[C@H](O)[C@@H]2O)(C(=O)[O-])C[C@H](O)[C@H]1NC(C)=O>>*N[C@@H](CC(=O)N[C@@H]1O[C@H](CO)[C@@H](O[C@@H]2O[C@H](CO)[C@@H](O[C@@H]3O[C@H](CO[C@H]4O[C@H](CO)[C@@H](O)[C@H](O)[C@@H]4O[C@@H]4O[C@H](CO)[C@@H](O[C@@H]5O[C@H](CO)[C@H](O)[C@H](O[C@]6(C(=O)[O-])C[C@H](O)[C@@H](NC(C)=O)[C@]([H])([C@H](O)[C@H](O)CO)O6)[C@H]5O)[C@H](O)[C@H]4NC(C)=O)[C@@H](O[C@@H]4O[C@H](CO)[C@@H](O)[C@H](O)[C@H]4NC(C)=O)[C@H](O[C@H]4O[C@H](CO)[C@@H](O)[C@H](O)[C@@H]4O[C@@H]4O[C@H](CO)[C@@H](O[C@@H]5O[C@H](CO[C@]6(C(=O)[O-])C[C@H](O)[C@@H](NC(C)=O)[C@]([H])([C@H](O)[C@H](O)CO)O6)[C@H](O)[C@H](O)[C@H]5O)[C@H](O)[C@H]4NC(C)=O)[C@@H]3O)[C@H](O)[C@H]2NC(C)=O)[C@H](O)[C@H]1NC(C)=O)C(*)=O.NC1=NC(=O)N([C@@H]2O[C@H](COP(=O)([O-])[O-])[C@@H](O)[C@H]2O)C=C1.[H+]
Status: approved, chemically balanced.

Enzymes curated in Swiss-Prot (1 proteins, 1 organisms):
- Pasteurella multocida: Pm0188, Alpha-2,3-sialyltransferase/sialidase (Q15KI8; experimental; PMID:35872821)

Literature: PMID:35872821
